phenylphenalenone biosynthesis (MetaCyc pathway; reactions matched in BKMS-react)

- phenylpropanoylacetyl-CoA synthase (EC 2.3.1.218): 4-coumaroyl-CoA + malonyl-CoA = (4-coumaroyl)acetyl-CoA + CO2 + CoA
   note: diketide-CoA synthase (DCS); natural substrates
   ids: KEGG R08805; MetaCyc RXN-11220; BRENDA BR50411
- no enzyme assigned: (1E,6E)-1-(4-hydroxyphenyl)-7-phenylhepta-1,6-diene-3,5-dione + reduced two electron carrier = (4E,6E)-1-(4-hydroxyphenyl)-7-phenylhepta-4,6-dien-3-one + H2O + oxidized electron carrier
   note: This represents a hypothetical series of reactions proposed to occur in the phenylphenalenone biosynthesis pathway |CITS: [10703053][16496097]|.; natural substrates, generic
   ids: MetaCyc RXN-11253
- no enzyme assigned: 4-coumaroylacetyl-CoA + H2O = 4-coumaroyl-diketide + coenzyme A + H+
   note: natural substrates
   ids: MetaCyc RXN-11254
- no enzyme assigned: H+ + trans-cinnamoyl-CoA + 4-coumaroyl-diketide = (1E,6E)-1-(4-hydroxyphenyl)-7-phenylhepta-1,6-diene-3,5-dione + coenzyme A + CO2
   note: natural substrates
   ids: MetaCyc RXN-11255
- no enzyme assigned: (4E,6E)-1-(4-hydroxyphenyl)-7-phenylhepta-4,6-dien-3-one = 1-phenyl-7-(3,4-dihydroxyphenyl)-hepta-1,3-dien-5-one
   note: This is a hypothetical reaction proposed to be part of a phenylphenalenone biosynthesis pathway |CITS: [10703053]|. No putative source for the additional oxygen in the product is described in the paper |CITS: [10703053]|.; natural substrates
   ids: MetaCyc RXN-11251
- no enzyme assigned: 1-phenyl-7-(3,4-dihydroxyphenyl)-hepta-1,3-dien-5-one = lachnanthocarpone
   note: The conversion of |FRAME: CPD-12202| to |FRAME: CPD-12201| was confirmed by feeding a [2-C13]-radiolabeled form of the reactant to |FRAME: TAX-95948| root cultures |CITS:[HOLSCHER95]|. This Diels-Alder type reaction is proposed to be a necessary intermediate step |CITS:[HOLSCHER95]|.; natural substrates
   ids: MetaCyc RXN-11247
- no enzyme assigned: lachnanthocarpone = anigorufone
   note: The conversion of |FRAME: CPD-12202| to |FRAME: CPD-12201| was confirmed by feeding a [2-C13]-radiolabeled form of  |FRAME: CPD-12202| to |FRAME: TAX-95948| root cultures |CITS:[HOLSCHER95]|. A |FRAME: RXN-11247 "Diels-Alder"| type reaction is proposed to be a necessary intermediate step followed by this reduction  |CITS:[HOLSCHER95]|.; natural substrates
   ids: MetaCyc RXN-11248
- no enzyme assigned: anigorufone = methoxyanigorufone
   note: The methyl donor in this reaction has not been identified to date |CITS: [16496097][10703053]|.; natural substrates
   ids: MetaCyc RXN-11256
Gene names in square brackets are Swiss-Prot proteins with that EC number.